# Salmonella SopE/E2 to RhoG signaling pathway
KEGG network element N01132, Homo sapiens
Type: Pathogen

## Definition
SopE/E2 -> RHOG -> ELMO

## Steps
Step 1: SopE/E2 (sopE) activates RHOG.
Step 2: RHOG activates ELMO (ELMO1, ELMO2, ELMO3).

## Perturbants
- K13741 (SopE/E2)  sopE; guanine nucleotide exchange factor SopE

## Genes
- RHOG; ras homolog family member G (GeneID 391)
- ELMO1; engulfment and cell motility 1 (GeneID 9844)
- ELMO2; engulfment and cell motility 2 (GeneID 63916)
- ELMO3; engulfment and cell motility 3 (GeneID 79767)

## Network maps
- Salmonella (nt06181)

## Pathways
- Salmonella infection (hsa05132)

## Diseases
- Salmonellosis (H00113)

## References
- Patel JC and Galan JE. Differential activation and function of Rho GTPases during Salmonella-host cell interactions. J Cell Biol 175:453-63 (2006) doi:10.1083/jcb.200605144
